A compound

Properties:
Formula: C23H37N6O15P
Exact mass: 668.2055
Mol weight: 668.54

Reactions:
5-N-Acetyl-7-N-(D-alanyl)-legionaminic acid + CTP <=> this compound + Diphosphate (R12562, EC 2.7.7.-)

Pathways:
O-Antigen nucleotide sugar biosynthesis (map00541)
Metabolic pathways (map01100)
Biosynthesis of nucleotide sugars (map01250)

Modules:
CMP-Leg5Ac7Ala biosynthesis, UDP-GlcNAc => this compound (M01012)

Classification:
Nucleotide sugars [br08020.html] > Monosaccharides vs nucleotides

This compound is CMP-5-N-acetyl-7-N-(D-alanyl)-legionaminic acid.
KEGG compound C22251
Also called: CMP-Leg5Ac7Ala
